Organism: Homo sapiens
Source: CORUM
Cell line: HEK293 cells, human U-937 cells
Purification: far western blotting; flag tag
Reference: PMID 10521452

Subunits (2):
- PTK2B (protein tyrosine kinase 2 beta): Protein-tyrosine kinase 2-beta
- PTPN6 (protein tyrosine phosphatase non-receptor type 6): Tyrosine-protein phosphatase non-receptor type 6

Complex: PTK2B-PTPN6 complex
Related adhesion focal tyrosine kinase (RAFTK) (also known as PYK2 and PTK2B) is a cytoplasmic tyrosine kinase related to the focal adhesion kinase (FAK) p125(FAK). RAFTK is rapidly phosphorylated on tyrosine residues in response to various stimuli, such as tumor necrosis factor-alpha, changes in osmolarity, elevation in intracellular calcium concentration, lysophosphatidic acid, and bradykinin. RAFTK binds constitutively to the protein tyrosine phosphatase SHPTP1. SHPTP1 plays a negative role in PYK2/RAFTK signaling by dephosphorylating RAFTK (PMID: 10521452).
Synonyms: RAFTK-SHPTP1 complex
Functions: protein tyrosine kinase activity; negative regulation of protein tyrosine kinase activity; protein tyrosine kinase binding
Drugs: Lorlatinib impacts focal adhesion signaling and shows polypharmacology in ROS1+ lung cancer by targeting ROS1 and PYK2 (PMID: 37848034).
